MtqC-Proteins (cpd27538) in ModelSEED biochemistry

formula C54H80R2CoN14O9-, charge -1; SMILES *[NH2+][C@@H](Cc1c[nH]c[n+]1[Co-4]123<-[N]4=C5C(C)=C6[N]1[C@H]([C@H](CC(N)=O)[C@@]6(C)CCC(=O)NC[C@@H](C)O)[C@]1(C)[N+]2=C(C(C)=C2[N]->3=C(C=C4C(C)(C)[C@@H]5CCC(N)=O)[C@@H](CCC(N)=O)[C@]2(C)CC(N)=O)[C@@H](CCC(N)=O)[C@]1(C)CC(N)=O)C(*)=O

Synonyms: a [Co(I) tetramethylammonium-specific corrinoid protein]

MetaCyc MtqC-Proteins

Formed in:
- CoM + Methylated-MtqC-Proteins <=> H+ + Methyl CoM + MtqC-Proteins (rxn24642, EC 2.1.1.253)
- CoM + Methylated-MtqC-Proteins <=> H+ + MtqC-Proteins (rxn45638, EC 2.1.1.253)
Consumed in:
- H+ + artilacer + MtqC-Proteins <=> (CH3)3N + Methylated-MtqC-Proteins (rxn24641, EC 2.1.1.252)
- H+ + artilacer + MtqC-Proteins <=> (CH3)3N (rxn44844, EC 2.1.1.252)